MNXR182399: NADH:ubiquinone oxidoreductase (Na+-translocating)

Reaction: NADH (MNXM10) [side 1] + ubiquinone-8 (MNXM1368798) [side 1] + H(+) (MNXM1) [side 1] + Na(+) (MNXM27) [side 1] = ubiquinol-8 (MNXM191) [side 1] + Na(+) (MNXM27) [side 2] + NAD(+) (MNXM8) [side 1]
Mass and charge balanced. Transport between compartments.
Compounds:
- NADH (MNXM10; chebi:57945), C21H27N7O14P2, charge -2, SMILES NC(=O)C1=CN([C@@H]2O[C@H](COP(=O)([O-])OP(=O)([O-])OC[C@H]3O[C@@H](N4C=NC5=C4N=CN=C5N)[C@H](O)[C@@H]3O)[C@@H](O)[C@H]2O)C=CC1
- ubiquinone-8 (MNXM1368798; chebi:61683), C49H74O4, charge 0, SMILES COC1=C(OC)C(=O)C(C/C=C(\C)CC/C=C(\C)CC/C=C(\C)CC/C=C(\C)CC/C=C(\C)CC/C=C(\C)CC/C=C(\C)CCC=C(C)C)=C(C)C1=O
- H(+) (MNXM1; mnx:PROTON), H, charge 1, SMILES [H+]
- Na(+) (MNXM27; chebi:29101), Na, charge 1, SMILES [Na+]
- ubiquinol-8 (MNXM191; chebi:61682), C49H76O4, charge 0, SMILES COC1=C(O)C(C)=C(C/C=C(\C)CC/C=C(\C)CC/C=C(\C)CC/C=C(\C)CC/C=C(\C)CC/C=C(\C)CC/C=C(\C)CCC=C(C)C)C(O)=C1OC
- NAD(+) (MNXM8; chebi:57540), C21H26N7O14P2, charge -1, SMILES NC(=O)C1=CC=C[N+]([C@@H]2O[C@H](COP(=O)([O-])OP(=O)([O-])OC[C@H]3O[C@@H](N4C=NC5=C4N=CN=C5N)[C@H](O)[C@@H]3O)[C@@H](O)[C@H]2O)=C1
EC numbers: 1.6.5.8 (Transferred entry: 7.2.1.1)

The same reaction in each source database:
- ModelSEED rxn37569 (NADH:ubiquinone oxidoreductase (Na+-translocating); (Na+-NQR); NADH:ubiquinone reductase (Na+-transporting); Na+-translocating NADH-quinone reductase; TRANS-RXN-214.ce.metaexp.CPD-9956_UBIQUINONE-8): NADH [inside] + H+ [inside] + Na+ [inside] + Ubiquinone-8 [inside] = NAD [inside] + Na+ [outside] + Ubiquinol-8 [inside]
